Organism: Homo sapiens
Source: HGNC, mainclass

Members (20):
- BRD1, BRPF1, BRPF3, DNMT3A, DNMT3B, GLYR1, MBD5, MSH6, NSD1, NSD2, NSD3, PWWP2A, PWWP2B, PWWP3A, PWWP3B, PWWP4, ZCWPW1, ZCWPW2, ZMYND11, ZMYND8

Category: PWWP domain containing